# Serum albumin (gene ALB, UniProt P02769, BMDBP01370)

Organism: Bos taurus
Type: enzyme
General function: Involved in copper ion binding
Specific function: Serum albumin, the main protein of plasma, has a good binding capacity for water, Ca(2+), Na(+), K(+), fatty acids, hormones, bilirubin and drugs. Its main function is the regulation of the colloidal osmotic pressure of blood. Major zinc transporter in plasma, typically binds about 80% of all plasma zinc.

## Associated metabolites
Copper; Pyridoxal 5'-phosphate